Organism: Homo sapiens

Complexes listed under this subunit:
1. [this subunit], CLIP2 [KEGG-MEDICUS]
2. [this subunit] x2 [PDB; PDB:6mq7, PDB:6mq5, PDB:4k92]

Subunit: CLASP1